hsa-miR-1277-5p
Organism: Homo sapiens
Identifier: MIMAT0022724

Regulation collected from pathway and interaction resources:
- TP53 (Cellular tumor antigen p53) represses transcription of hsa-miR-1277-5p [TransmiR; PMID 26886852]